Pathway: hydrogen sulfide biosynthesis
Organism: Shewanella loihica (strain ATCC BAA-1088 / PV-4)

Class: Sulfur metabolism

Sub-pathway: sulfite from sulfate
Step 1 of 3: Sulfate adenylyltransferase subunit 2, gene cysD (Shew_1422), UniProt A3QCU1, EC 2.7.7.4
  sulfate + ATP + H(+) = adenosine 5'-phosphosulfate + diphosphate [RHEA:18133]
  Evidence for the pathway: by sequence model

Sub-pathway: hydrogen sulfide from sulfite (NADPH route)
Step 1 of 1: Sulfite reductase [NADPH] hemoprotein beta-component, gene cysI (Shew_0666), UniProt A3QAP0, EC 1.8.1.2
  hydrogen sulfide + 3 NADP(+) + 3 H2O = sulfite + 3 NADPH + 4 H(+) [RHEA:13801]
  Cofactors: siroheme, [4Fe-4S] cluster
  Function: Component of the sulfite reductase complex that catalyzes the 6-electron reduction of sulfite to sulfide. This is one of several activities required for the biosynthesis of L-cysteine from sulfate.
  Evidence for the pathway: by sequence model
